# Complement C1q subcomponent subunit A (gene C1QA, UniProt P02745, HMDBP07477, locus 1p36.12)

Organism: Homo sapiens
Location: Secreted
General function: Involved in cell-cell signaling
Specific function: C1q associates with the proenzymes C1r and C1s to yield C1, the first component of the serum complement system. The collagen-like regions of C1q interact with the Ca(2+)-dependent C1r(2)C1s(2) proenzyme complex, and efficient activation of C1 takes place on interaction of the globular heads of C1q with the Fc regions of IgG or IgM antibody present in immune complexes
Domains: Collagen; (PF01391), C1q (PF00386)

## Associated metabolites
Calcium

## References
PMID 19159218, PMID 14702039, PMID 15489334, PMID 16710414, PMID 16335952, PMID 1706597, PMID 486087, PMID 6981411, PMID 12960167, PMID 9777412